# Tyrosine-protein phosphatase non-receptor type 6 (gene PTPN6, UniProt P29350, HMDBP02499, locus 12p13); also called Hematopoietic cell protein-tyrosine phosphatase, PTP-1C, Protein-tyrosine phosphatase 1C, Protein-tyrosine phosphatase SHP-1, SH-PTP1

Organism: Homo sapiens
Type: enzyme
EC: 3.1.3.48
Location: Nucleus; Cytoplasm
General function: Involved in phosphatase activity
Specific function: Modulates signaling by tyrosine phosphorylated cell surface receptors such as KIT and the EGF receptor/EGFR. The SH2 regions may interact with other cellular components to modulate its own phosphatase activity against interacting substrates. Together with MTUS1, induces UBE2V2 expression upon angiotensin II stimulation. Plays a key role in hematopoiesis.
Domains: SH2 (PF00017), Y_phosphatase (PF00102)

## Reactions
Protein tyrosine phosphate + Water = protein tyrosine + Phosphate (experimental data)

## Pathways
Adherens junction (map04520); B cell receptor signaling pathway (map04662); JAK-STAT signaling pathway (map04630); Leishmaniasis (map05140); Natural killer cell mediated cytotoxicity (map04650); Proteoglycans in cancer (map05205); T cell receptor signaling pathway (map04660)

## Associated metabolites
Phosphate; Water

## Gene Ontology
Biological process: cell differentiation; positive regulation of cell proliferation; cell proliferation; negative regulation of cell proliferation; apoptotic process; blood coagulation; leukocyte migration; positive regulation of phosphatidylinositol 3-kinase cascade; G-protein coupled receptor signaling pathway; regulation of G1/S transition of mitotic cell cycle; interferon-gamma-mediated signaling pathway; regulation of interferon-gamma-mediated signaling pathway; regulation of type I interferon-mediated signaling pathway; T cell costimulation; type I interferon-mediated signaling pathway; JAK-STAT cascade involved in growth hormone signaling pathway; negative regulation of peptidyl-tyrosine phosphorylation; peptidyl-tyrosine phosphorylation; regulation of ERK1 and ERK2 cascade
Cellular component: cytosol; nucleus; membrane
Function: hydrolase activity, acting on ester bonds; binding; catalytic activity; hydrolase activity; phosphoric ester hydrolase activity; phosphatase activity; protein binding; phosphoprotein phosphatase activity; protein tyrosine phosphatase activity
Molecular function: transmembrane receptor protein tyrosine phosphatase activity
Process: metabolic process; cellular metabolic process; phosphorus metabolic process; phosphate metabolic process; dephosphorylation; protein amino acid dephosphorylation

## References
PMID 14702039, PMID 15489334, PMID 19608861, PMID 19690332, PMID 18187866, PMID 18083107, PMID 19534553, PMID 9074930, PMID 11162587, PMID 1732748, PMID 1652101, PMID 1736296, PMID 7665165, PMID 7781604, PMID 9285411, PMID 9842885, PMID 9712903, PMID 11414741, PMID 14597715, PMID 15184070, PMID 18604210, PMID 9774441